Automatic matches of the figure's words to Mus musculus gene names (unchecked): oh, Ntp, Ndp

Caption: The canonical tetrahydrofolate biosynthetic pathway. Abbreviated enzyme names are in bold, with the homologs in C. trachomatis serovar D listed in red. A question mark is present if the Chlamydia homolog is not known. (A) GTP to tetrahydrofolate. FolE, GTP cyclohydrolase I; FolQ, dihydroneopterin triphosphate pyrophosphohydrolase; Ptase, nonspecific phosphohydrolase; FolB, dihydroneopterin aldolase; FolK, 6-hydroxymethyl-7,8-dihydropterin pyrophosphokinase; FolP, dihydropteroate synthase; FolC, dihydrofolate synthetase; FolA, dihydrofolate reductase. Full metabolite names: 7,8-dihydroneopterin triphosphate (H2NTP), 7,8-dihydroneopterin monophosphate (H2NMP), 7,8-dihydroneopterin (H2N), 6-hydroxymethyl-7,8-dihydroneopterin (HMH2N), 6-hydroxymethyl-7,8-dihydroneopterin diphosphate (HMH2NDP), 7,8-dihydropteroate (H2Pt), 7,8-dihydrofolate (DHF), tetrahydrofolate (THF). (B) PABA biosynthesis. PabA, aminodeoxychorismate synthase component II; PabB, aminodeoxychorismate component I; PabC, aminodeoxychorismate lyase.
Paper: Promiscuous and Adaptable Enzymes Fill “Holes” in the Tetrahydrofolate Pathway in Chlamydia Species. Nancy E. Adams, et al. mBio. 2014 Jul-Aug;5(4):e01378-14. PMC4161248, F1
Pathway figure: The canonical tetrahydrofolate biosynthetic pathway
